Transport systems of one family in the Transporter Classification Database (β-Barrel Porins).

The heteromeric porin, NfpA/NfpB (Kläckta et al., 2010). Sugars, amino acids and antibiotics are transported. The cation selective N. farcinica channel exhibits strong interactions with the positively charged antibiotics; amikacin and kanamycin, and the negatively charged ertapenem (Singh et al. 2015).
Example: NfpA/NfpB of Nocardia farcinica NfpA (234aas) (Q5YZF6) NfpB (229aas) (Q5YZF5) [Actinomycetes]
Substrates: molecule
Proteins: Q5YZF6 - Putative uncharacterized protein - Nocardia farcinica - 1 TMS; Q5YZF5 - Putative uncharacterized protein - Nocardia farcinica - 1 TMS
PMIDs: 15466710

MspA porin homologue (200aas; 1 N-terminal TMS)
Example: MspA porin of Nocardia brasiliensis (H5RPX4) [Actinobacteria]
Substrates: molecule
Protein: H5RPX4 - Membrane protein - Nocardia brasiliensis ATCC 700358

MspA family member (263aas; 1 N-terminal TMS)
Example: MspA porin of Segniliparus rotundus (D6Z9R0) [Actinobacteria]
Substrates: molecule
Protein: D6Z9R0 - MspA family protein - Segniliparus rotundus (strain ATCC BAA-972 / CDC 1076 / CIP 108378 / DSM 44985 / JCM 13578) - 3 TMS

MspA porin homologue (212 aas; 1 N-terminal TMS)
Example: MspA porin of Mycobacterium abscessus [Actinobacteria]
Substrates: molecule
Protein: I8CU19 - Uncharacterized protein - Mycobacterium abscessus 5S-0304

Putative porin
Example: Porin of Rhodococcus erythropolis [Actinobacteria]
Substrates: molecule
Protein: C0ZLZ7 - Putative membrane protein - Rhodococcus erythropolis (strain PR4 / NBRC 100887) - 1 TMS

Putative porin of 222 aas.
Example: MspA homologue of Gordonia soli [Actinobacteria]
Substrates: molecule
Protein: M0QG91 - Uncharacterized protein - Gordonia soli NBRC 108243 - 1 TMS

Putative porin, MspA of 221 aas.
Example: MspA of Gordonia bronchialis [Actinobacteria]
Substrates: molecule
Protein: D0L616 - MspA family protein - Gordonia bronchialis (strain ATCC 25592 / DSM 43247 / JCM 3198 / NCTC 10667) - 1 TMS

Substrates: zinc(2+), inorganic cation

Together, these records describe The Nocardial Hetero-oligomeric Cell Wall Channel (NfpA/B) Family (TC 1.B.58).